Organism: Anaeromyxobacter sp. (strain K)

Sub-pathway: isopentenyl diphosphate from 1-deoxy-D-xylulose 5-phosphate
Step 1 of 6: 1-deoxy-D-xylulose 5-phosphate reductoisomerase, gene dxr (AnaeK_3649), UniProt B4UD63, EC 1.1.1.267
  1-deoxy-D-xylulose 5-phosphate + NADPH + H(+) => 2-C-methyl-D-erythritol 4-phosphate + NADP(+) [RHEA:13717]
  Cofactors: Mg(2+), Mn(2+)
  Function: Catalyzes the NADPH-dependent rearrangement and reduction of 1-deoxy-D-xylulose-5-phosphate (DXP) to 2-C-methyl-D-erythritol 4-phosphate (MEP).
  Evidence for the pathway: by sequence model
Step 3 of 6: 4-diphosphocytidyl-2-C-methyl-D-erythritol kinase, gene ispE (AnaeK_0130), UniProt B4ULC6, EC 2.7.1.148
  4-CDP-2-C-methyl-D-erythritol + ATP = 4-CDP-2-C-methyl-D-erythritol 2-phosphate + ADP + H(+) [RHEA:18437]
  Evidence for the pathway: by sequence model
Step 6 of 6: 4-hydroxy-3-methylbut-2-enyl diphosphate reductase, gene ispH (AnaeK_2348), UniProt B4UEK4, EC 1.17.7.4
  isopentenyl diphosphate + 2 oxidized [2Fe-2S]-[ferredoxin] + H2O = (2E)-4-hydroxy-3-methylbut-2-enyl diphosphate + 2 reduced [2Fe-2S]-[ferredoxin] + 2 H(+) [RHEA:24488]
  dimethylallyl diphosphate + 2 oxidized [2Fe-2S]-[ferredoxin] + H2O = (2E)-4-hydroxy-3-methylbut-2-enyl diphosphate + 2 reduced [2Fe-2S]-[ferredoxin] + 2 H(+) [RHEA:24825]
  Cofactors: [4Fe-4S] cluster
  Evidence for the pathway: by sequence model

Pathway: isopentenyl diphosphate biosynthesis via DXP pathway (isoprenoid biosynthesis) in Anaeromyxobacter sp. (strain K).
